MNXR110305: R06500

Reaction: soyasapogenol B (MNXM731989) = soyasaponin I (MNXM735023)
Not balanced or not checked.
Compounds:
- soyasapogenol B (MNXM731989; chebi:9209), C30H50O3, charge 0, SMILES CC1(C)C[C@@H](O)[C@]2(C)CC[C@]3(C)C(=CC[C@@H]4[C@@]5(C)CC[C@H](O)[C@](C)(CO)[C@@H]5CC[C@]43C)[C@@H]2C1
- soyasaponin I (MNXM735023; chebi:62916), C48H77O18, charge -1, SMILES C[C@@H]1O[C@@H](O[C@H]2[C@H](O[C@H]3[C@H](O[C@H]4CC[C@@]5(C)[C@@H](CC[C@]6(C)[C@@H]5CC=C5[C@@H]7CC(C)(C)C[C@@H](O)[C@]7(C)CC[C@]56C)[C@@]4(C)CO)O[C@H](C(=O)[O-])[C@@H](O)[C@@H]3O)O[C@H](CO)[C@H](O)[C@@H]2O)[C@H](O)[C@H](O)[C@H]1O

The same reaction in each source database:
- KEGG R06500: Soyasapogenol B <=> Soyasaponin I
- ModelSEED rxn12011 (R06500): Soyasapogenol B = Soyasaponin I
